MNXR168954: lipid IVA palmitoyltransferase

Reaction: a 2-acyl-sn-glycero-3-phosphocholine (MNXM1108087) + lipid IVB (E. coli) (MNXM60208) = a 1-hexadecanoyl-2-acyl-sn-glycero-3-phosphocholine (MNXM727588) + lipid IVA (E. coli) (MNXM731760)
Not balanced or not checked.
EC numbers: 2.3.1.251 (lipid IVA palmitoyltransferase)

The same reaction in each source database:
- Rhea 46868: lipid IVA (E. coli) + a 1-hexadecanoyl-2-acyl-sn-glycero-3-phosphocholine = lipid IVB (E. coli) + a 2-acyl-sn-glycero-3-phosphocholine
